MNXR206060: reaction in the MetaNetX namespace

Reaction: D-mannopyranuronic acid (MNXM1105766) + H(+) (MNXM1) + NADPH (MNXM738702) = Isohexonic acid (MNXM1370429) + NADP(+) (MNXM5)
Mass and charge balanced.
Compounds:
- D-mannopyranuronic acid (MNXM1105766; chebi:79047), C6H10O7, charge 0, SMILES O=C(O)[C@H]1OC(O)[C@@H](O)[C@@H](O)[C@@H]1O
- H(+) (MNXM1; mnx:PROTON), H, charge 1, SMILES [H+]
- NADPH (MNXM738702; chebi:57783), C21H26N7O17P3, charge -4, SMILES NC(=O)C1=CN([C@@H]2O[C@H](COP(=O)([O-])OP(=O)([O-])OC[C@H]3O[C@@H](N4C=NC5=C4N=CN=C5N)[C@H](OP(=O)([O-])[O-])[C@@H]3O)[C@@H](O)[C@H]2O)C=CC1
- Isohexonic acid (MNXM1370429; chebi:192972), C6H12O7, charge 0, SMILES O=C(O)C(O)C(O)C(O)C(O)CO
- NADP(+) (MNXM5; chebi:58349), C21H25N7O17P3, charge -3, SMILES NC(=O)C1=CC=C[N+]([C@@H]2O[C@H](COP(=O)([O-])OP(=O)([O-])OC[C@H]3O[C@@H](N4C=NC5=C4N=CN=C5N)[C@H](OP(=O)([O-])[O-])[C@@H]3O)[C@@H](O)[C@H]2O)=C1

The same reaction in each source database:
- VMH MANNURRy: Nicotinamide adenine dinucleotide phosphate + D-Mannonate => Nicotinamide adenine dinucleotide phosphate - reduced + h + D-Mannuronic acid
